MNXR115326: oligoxyloglucan beta-glycosidase

Reaction: 3 alpha-D-Xylp-(1->6)-D-Glcp + D-glucose = XXXG xyloglucan oligosaccharide + 3 H2O
Mass and charge balanced.
Compounds:
- alpha-D-Xylp-(1->6)-D-Glcp (MNXM11924; chebi:147661), C11H20O10, charge 0, SMILES OC1O[C@H](CO[C@H]2OC[C@@H](O)[C@H](O)[C@H]2O)[C@@H](O)[C@H](O)[C@H]1O
- D-glucose (MNXM1364061; chebi:4167), C6H12O6, charge 0, SMILES OC[C@H]1OC(O)[C@H](O)[C@@H](O)[C@@H]1O
- XXXG xyloglucan oligosaccharide (MNXM5333; metacycM:CPD-13375), C39H66O33, charge 0, SMILES OC[C@H]1OC(O)[C@H](O)[C@@H](O)[C@@H]1O[C@@H]1O[C@H](CO[C@H]2OC[C@@H](O)[C@H](O)[C@H]2O)[C@@H](O[C@@H]2O[C@H](CO[C@H]3OC[C@@H](O)[C@H](O)[C@H]3O)[C@@H](O[C@@H]3O[C@H](CO[C@H]4OC[C@@H](O)[C@H](O)[C@H]4O)[C@@H](O)[C@H](O)[C@H]3O)[C@H](O)[C@H]2O)[C@H](O)[C@H]1O
- H2O (WATER; mnx:WATER), H2O, charge 0, SMILES [H]O[H]
EC numbers: 3.2.1.120 (oligoxyloglucan beta-glycosidase)

The same reaction in each source database:
- MetaCyc 3.2.1.120-RXN: XXXG xyloglucan oligosaccharide + 3 H2O => 3 isoprimeverose + D-glucopyranose
- ModelSEED rxn46019: 3 H2O + XXXG xyloglucan oligosaccharide = D-Glucose + 3 Xyl-alpha(1,6)-Glc
